Automatic matches of the figure's words to Homo sapiens gene names (unchecked): SOD1, SOD2, SOD3, CAT

Caption: Illustrates the coordinated roles of exogenous micronutrients and endogenous antioxidant systems in maintaining redox homeostasis. (A) Vitamins C, D, and E regulate oxidative stress through membrane stabilization, antioxidant recycling, and activation of protective signaling pathways including Nrf2-mediated transcription. (B) Endogenous thiol systems, including glutathione (GSH/GSSG) and thioredoxin (TXN), detoxify reactive oxygen species and repair oxidatively damaged proteins, supporting periodontal tissue integrity and wound healing. (C) Circulating antioxidants such as uric acid, bilirubin, and albumin contribute to extracellular antioxidant buffering, free radical scavenging, and modulation of inflammatory responses. Together, these systems protect periodontal tissues from oxidative injury and support tissue repair and homeostasis. This figure was created by the authors using FigureLab
Paper: Oxidative stress and antioxidant pathways in the pathogenesis of periodontitis and peri-implantitis: mechanistic insights and therapeutic potentials. Nada Tawfig Hashim, et al. Front Oral Health. 2026 Apr 29;7(NA). PMC13168080, F7
Pathway figure: Illustrates the coordinated roles of exogenous micronutrients and endogenous antioxidant systems in maintaining redox homeostasis
